MKH2-12 (cpd23259) in ModelSEED biochemistry

formula C71H106O2, charge 0, mass 990.0; SMILES CC(C)=CCC/C(C)=C/CC/C(C)=C/CC/C(C)=C/CC/C(C)=C/CC/C(C)=C/CC/C(C)=C/CC/C(C)=C/CC/C(C)=C/CC/C(C)=C/CC/C(C)=C/CC/C(C)=C/Cc1c(C)c(O)c2ccccc2c1O; InChIKey FWFJGQGPMZXTLM-WPPIEQSHSA-N

Synonyms: 2-[(2E,6E,10E,14E,18E,22E,26E,30E,34E,38E,42E)-3,7,11,15,19,23,27,31,35,39,43,47-dodecamethyloctatetraconta-2,6,10,14,18,22,26,30,34,38,42,46-dodecaen-1-yl]-3-methylnaphthalene-1,4-diol; menaquinol-12

MetaCyc CPD-12129; ChEBI 84550

Formed in:
- S-Adenosyl-L-methionine + demethylmenaquinol-12 <=> S-Adenosyl-homocysteine + H+ + MKH2-12 (rxn25520, EC 2.1.1.163)
- NADPH + H+ + MK-12 <=> NADP + MKH2-12 (rxn36820, EC 1.6.5.2)
- NADH + H+ + MK-12 <=> NAD + MKH2-12 (rxn36821, EC 1.6.5.2)
Consumed in:
- Acceptor + MKH2-12 <=> MK-12 + Donor-H2 (rxn21447)